Organism: Streptococcus mutans serotype c (strain ATCC 700610 / UA159)

Member: Probable tRNA sulfurtransferase, gene thiI (SMU_842), UniProt Q8DUR1, EC 2.8.1.4
  [ThiI sulfur-carrier protein]-S-sulfanyl-L-cysteine + a uridine in tRNA + 2 reduced [2Fe-2S]-[ferredoxin] + ATP + H(+) = [ThiI sulfur-carrier protein]-L-cysteine + a 4-thiouridine in tRNA + 2 oxidized [2Fe-2S]-[ferredoxin] + AMP + diphosphate [RHEA:24176]
  [ThiS sulfur-carrier protein]-C-terminal Gly-Gly-AMP + S-sulfanyl-L-cysteinyl-[cysteine desulfurase] + AH2 = [ThiS sulfur-carrier protein]-C-terminal-Gly-aminoethanethioate + L-cysteinyl-[cysteine desulfurase] + A + AMP + 2 H(+) [RHEA:43340]
  Location: Cytoplasm
  Evidence for the pathway: by sequence model

Pathway: thiamine diphosphate biosynthesis (cofactor biosynthesis) in Streptococcus mutans serotype c (strain ATCC 700610 / UA159).
